Glutamine glutamate conversion
Source: PANTHER, through Pathway Commons. Organism: Homo sapiens.
The pairs below are inferred automatically from reactions and complexes. Any citations are for those, not for the pair itself.

Relations between its molecules:
- Each of GLUD1, GLUD2, LGSN catalyses a step that precedes the step catalysed by GLUL.
- GLUL catalyses a step that precedes the step catalysed by LGSN.
- ammonia is consumed under control of GLUD1, GLUD2; GLUL [PMID 19073408, 19088795, 20064933].
- glutamine is consumed under control of GLUL, LGSN.
- glutamate(2-) is consumed under control of GLUL.
- 2-oxoglutaric acid is consumed under control of GLUD1, GLUD2, GLUL, LGSN.
- ammonia is used to produce glutamate(2-), glutamine.
- Each of glutamine, 2-oxoglutaric acid is used to produce glutamate(2-).
- glutamate(2-) is used to produce glutamine.
- Each of GLUD1, GLUD2, LGSN controls production of glutamate(2-).
- GLUL controls production of glutamate(2-), glutamine.
- ammonia reacts with 2-oxoglutaric acid, glutamate(2-).
- glutamine reacts with 2-oxoglutaric acid.

Genes (4): GLUD1, GLUD2, GLUL, LGSN
Small molecules (4): 2-oxoglutaric acid; ammonia; glutamate(2-); glutamine